Curated chemical-gene interactions, Comparative Toxicogenomics Database
Organism: Dicentrarchus labrax

The compound results in increased expression of mRNA:
- BMP4, RXRA (PMID 16571146)

Compound: Fatty Acids, Unsaturated (MeSH D005231)
